Curated chemical-gene interactions, Comparative Toxicogenomics Database
Organism: Sus scrofa

Effects on cell and tissue processes:
- [deoxynivalenol affects sphingosine metabolic process] which affects the abundance of the compound, in Jejunum, Enterocytes, Cell Line (PMID 37257635)

Compound: N-acetylsphingosine (MeSH C064769)
